XMP biosynthesis via salvage pathway in Streptococcus pneumoniae (strain JJA)

Class: Purine metabolism

Sub-pathway: XMP from xanthine
Step 1 of 1: Xanthine phosphoribosyltransferase, gene xpt (SPJ_1752), UniProt C1CG72, EC 2.4.2.22
  XMP + diphosphate = xanthine + 5-phospho-alpha-D-ribose 1-diphosphate [RHEA:10800]
  Location: Cytoplasm
  Evidence for the pathway: by sequence model
